Automatic matches of the figure's words to Homo sapiens gene names (unchecked): SEC62, AGR2, ATF6, SGTA, DNAJB14, BAX, HPD, DNAJB1

Caption: Working model. Schematic illustrating the dual role of BIP as both a molecular chaperone and a molecular ratchet. A Normal conditions: BIP binds and assists in the folding of unfolded or misfolded proteins within the ER and facilitates their proper translocation into the ER lumen. B ER stress: BIP may translocate to the cytosol via an as-yet-undefined mechanism, where it interacts with the cytosol-facing HPD motif of DNAJB12 and the cytosolic HSC70-co-chaperone SGTA to drive ER protein reflux through an IRE1- and ATF6-dependent pathway. In parallel, IRE1 promotes ERCYS-mediated reflux while protecting against BAX/BAK-dependent ER membrane permeabilization. AGR2, an ER-derived protein, can gain cytosolic functions following reflux by forming inhibitory interaction with p53. Green arrows indicate activation, and red arrows indicate inhibition. The precise cytosolic localization of BIP remains to be definitively established, and alternative models, such as membrane-spanning interactions, cannot be excluded
Paper: BIP orchestrates bidirectional ER protein trafficking via co-chaperone complexes. Suma Biadsy, et al. Cell Mol Biol Lett. 2026;31(NA). PMC13011573, F6
Pathway figure: Working model
